A KEGG ortholog group

Pathways
Lipopolysaccharide biosynthesis (map00540)
Metabolic pathways (map01100)

Functional classification
KEGG Orthology (KO) > Brite Hierarchies > Protein families: metabolism > Glycosyltransferases
KEGG Orthology (KO) > Brite Hierarchies > Protein families: metabolism > Lipopolysaccharide biosynthesis proteins
Enzymes > 2. Transferases > 2.4  Glycosyltransferases > 2.4.-  Glycosyltransferases > 2.4.-.-
Glycosyltransferases > Polysaccharide > Bacterial polysaccharide
Lipopolysaccharide biosynthesis proteins > Core region

This ortholog is heptosyltransferase IV.
KEGG ortholog K03277
Symbol: waaU, rfaK
EC: 2.4.-.-

Genes in model organisms
Escherichia coli K-12 MG1655: waaU

Cross-references
COG: COG0859
GO: 0008920
